L-alanyl-SfmA (cpd36668) in ModelSEED biochemistry

formula C17H32N4O9PR2S, charge 1; SMILES *[NH2+][C@@H](COP(=O)([O-])OCC(C)(C)[C@@H](O)C(=O)NCCC(=O)NCCSC(=O)[C@H](C)[NH3+])C(*)=O

Synonyms: L-alanyl-[SfmA non-ribosomal peptide synthase]

MetaCyc L-alanyl-SfmA

Formed in:
- ATP + L-Alanine + ACP <=> PPi + AMP + L-alanyl-SfmA (rxn41003, EC 6.2.1.-)
Consumed in:
- Acyl-[acyl-carrier protein] + L-alanyl-SfmA + glycyl-SfmB <=> 2 H+ + 2 ACP + Acyl-alanylglycinyl-SfmB (rxn41412)